MNXR118737: tRNA (guanine(37)-N(1))-methyltransferase

Reaction: S-adenosyl-L-homocysteine (MNXM1102167) + an N1-methylguanine37 in tRNAPhe (MNXM148374) + H(+) (MNXM1) = S-adenosyl-L-methionine (MNXM1363767) + guanine37 in tRNAPhe (MNXM149059)
Mass and charge balanced.
Compounds:
- S-adenosyl-L-homocysteine (MNXM1102167; chebi:57856), C14H20N6O5S, charge 0, SMILES NC1=NC=NC2=C1N=CN2[C@@H]1O[C@H](CSCC[C@H]([NH3+])C(=O)[O-])[C@@H](O)[C@H]1O
- an N1-methylguanine37 in tRNAPhe (MNXM148374; metacycM:tRNAPhe-Containing-N1-Methylguanine-37), C11H13N5O11P2*2, charge -2, SMILES [*]OP(=O)([O-])OC[C@H]1O[C@@H](N2C=NC3=C2N=C(N)N(C)C3=O)[C@H](O)[C@@H]1OP(=O)([O-])O[*]
- H(+) (MNXM1; mnx:PROTON), H, charge 1, SMILES [H+]
- S-adenosyl-L-methionine (MNXM1363767; chebi:59789), C15H23N6O5S, charge 1, SMILES C[S+](CC[C@H]([NH3+])C(=O)[O-])C[C@H]1O[C@@H](N2C=NC3=C2N=CN=C3N)[C@H](O)[C@@H]1O
- guanine37 in tRNAPhe (MNXM149059; metacycM:Guanine37-in-tRNAPhe), C10H11N5O11P2*2, charge -2, SMILES [*]OP(=O)([O-])OC[C@H]1O[C@@H](N2C=NC3=C2N=C(N)NC3=O)[C@H](O)[C@@H]1OP(=O)([O-])O[*]
EC numbers: 2.1.1.228 (tRNA (guanine(37)-N(1))-methyltransferase)

The same reaction in each source database:
- MetaCyc RXN-14517: S-adenosyl-L-methionine + guanine37 in tRNAPhe => an N1-methylguanine37 in tRNAPhe + S-adenosyl-L-homocysteine + H+
